Autosomal recessive congenital ichthyosis
KEGG disease H00734
Category: Congenital malformation

Autosomal recessive congenital ichthyoses comprise a heterogeneous group of skin disorders of hyperkeratosis. Two non-syndromic forms are defined including lamellar ichthyosis (LI) and non-bullous congenital ichthyosiform erythroderma (NBCIE). LI shows more severe phonotype with tight covering of a newborn that is later replaced by large, dark scales. In contrast, NBCIE shows a more pronounced erythroderma with fine, white scaling.

Genes
(ARCI1/ LI1) TGM1 (transglutaminase 1)
(ARCI2/ NBCIE) ALOX12B (arachidonate 12-lipoxygenase, 12R type)
(ARCI3/ LI5) ALOXE3 (arachidonate epidermal lipoxygenase 3)
(ARCI4/ LI2) ABCA12 (ATP binding cassette subfamily A member 12)
(ARCI5/ LI3) CYP4F22 (cytochrome P450 family 4 subfamily F member 22)
(ARCI6) NIPAL4 (NIPA like domain containing 4)
(ARCI8/ LI4) LIPN (lipase family member N)
(ARCI9) CERS3 (ceramide synthase 3)
(ARCI10) PNPLA1 (patatin like domain 1, omega-hydroxyceramide transacylase)
(ARCI11) ST14 (ST14 transmembrane serine protease matriptase)
(ARCI12) CASP14 (caspase 14)
(ARCI13) SDR9C7 (short chain dehydrogenase/reductase family 9C member 7)
(ARCI14) SULT2B1 (sulfotransferase family 2B member 1)

Pathways
Cornified envelope formation (hsa04382)

Networks
Cornified envelope formation (nt06545)

Parent group
Congenital ichthyosis

Subgroups
Lamellar ichthyosis (LI)
Non-bullous congenital ichthyosiform erythroderma (NBCIE)

Classification
Human diseases in ICD-11 classification > 14 Diseases of the skin > Genetic or developmental disorders affecting the skin > EC20  Genetic disorders of keratinisation
Pathway-based classification of diseases > Cellular processes > nt06545  Cornified envelope formation

Comment
Bullous congenital ichthyosiform erythroderma (BCIE) is described in H00691.
See also H00733 Harlequin ichthyosis and H00739 Ichthyosis with hypotrichosis.

Cross-references
ICD-11: EC20.02
MeSH: D017490 C537264 C565749 C536273
OMIM: 242300 242100 606545 601277 604777 612281 613943 615023 615024 602400 617320 617574 617571

References
Akiyama M and Shimizu H. An update on molecular aspects of the non-syndromic ichthyoses. Exp Dermatol 17:373-82 (2008) doi:10.1111/j.1600-0625.2007.00691.x
Oji V and Traupe H. Ichthyoses: differential diagnosis and molecular genetics. Eur J Dermatol 16:349-59 (2006)
Akiyama M. Harlequin ichthyosis and other autosomal recessive congenital ichthyoses: the underlying genetic defects and pathomechanisms. J Dermatol Sci 42:83-9 (2006) doi:10.1016/j.jdermsci.2006.01.003
Lefevre C et al. Mutations in a new cytochrome P450 gene in lamellar ichthyosis type 3. Hum Mol Genet 15:767-76 (2006) doi:10.1093/hmg/ddi491
Lefevre C et al. Mutations in ichthyin a new gene on chromosome 5q33 in a new form of autosomal recessive congenital ichthyosis. Hum Mol Genet 13:2473-82 (2004) doi:10.1093/hmg/ddh263
Israeli S et al. A mutation in LIPN, encoding epidermal lipase N, causes a late-onset form of autosomal-recessive congenital ichthyosis. Am J Hum Genet 88:482-7 (2011) doi:10.1016/j.ajhg.2011.02.011
Eckl KM et al. Impaired epidermal ceramide synthesis causes autosomal recessive congenital ichthyosis and reveals the importance of ceramide acyl chain length. J Invest Dermatol 133:2202-11 (2013) doi:10.1038/jid.2013.153
Grall A et al. PNPLA1 mutations cause autosomal recessive congenital ichthyosis in golden retriever dogs and humans. Nat Genet 44:140-7 (2012) doi:10.1038/ng.1056
Kirchmeier P et al. Whole-Exome-Sequencing Reveals Small Deletions in CASP14 in Patients with Autosomal Recessive Inherited Ichthyosis. Acta Derm Venereol 96:102-104 (2017) doi:10.2340/00015555-2510
Shigehara Y et al. Mutations in SDR9C7 gene encoding an enzyme for vitamin A metabolism underlie autosomal recessive congenital ichthyosis. Hum Mol Genet 25:4484-4493 (2016) doi:10.1093/hmg/ddw277
Heinz L et al. Mutations in SULT2B1 Cause Autosomal-Recessive Congenital Ichthyosis in Humans. Am J Hum Genet 100:926-939 (2017) doi:10.1016/j.ajhg.2017.05.007
